ZDB-PUB-180201-7
Organism: Danio rerio
Type: Gene Ontology causal activity model

Activities in causal order:
1. activity of nrp1b [mutant phenotype: PMID 29385124]
   is causally upstream of or within step 2 (axon guidance) [mutant phenotype: PMID 29385124]
2. axon guidance
   occurs in: olfactory receptor cell [PMID 29385124]
3. activity of npr1a [mutant phenotype: PMID 29385124]
   is causally upstream of or within step 4 (axon guidance) [mutant phenotype: PMID 29385124]
4. axon guidance
   occurs in: olfactory receptor cell [PMID 29385124]
5. activity of robo2 [mutant phenotype: PMID 29385124]
   is causally upstream of or within step 6 (axon guidance) [mutant phenotype: PMID 29385124]
6. axon guidance
   occurs in: olfactory receptor cell [PMID 29385124]

Gene products: npr1a, nrp1b, robo2